Dysbindin-pallidin-muted-beta-dystrobrevin complex
Mus musculus, CORUM

Functions: lysosome organization; vacuole organization
Disease: Dtnbp1 is involved in Hermansky-Pudlak syndrome type 7 (HPS-7).
Purification: coimmunoprecipitation
Reference: PMID 12923531

Subunits (4):
- Bloc1s5 (biogenesis of lysosomal organelles complex-1, subunit 5, muted): Biogenesis of lysosome-related organelles complex 1 subunit 5
- Bloc1s6 (biogenesis of lysosomal organelles complex-1, subunit 6, pallidin): Biogenesis of lysosome-related organelles complex 1 subunit 6
- Dtnb (dystrobrevin, beta): Dystrobrevin beta
- Dtnbp1 (dystrobrevin binding protein 1): Dysbindin
